# RAB2A
Type: protein
Organism: Homo sapiens
Identifier: P61019
Protein name: Ras-related protein Rab-2A

Targets:
RAB2A up-regulates the activity of TRIP11 by binding. PMID 25473115
RAB2A down-regulates the activity of PRKCI by binding. PMID 14570876